Relations of Homo sapiens ANKRD30BP3 in Comparative Toxicogenomics Database, through Pathway Commons

ANKRD30BP3 is affected by paracetamol [PMID 29067470].